Equation: (5R)-5-phosphooxy-L-lysine + H2O = (S)-2-amino-6-oxohexanoate + NH4(+) + phosphate
Left side:
- (5R)-5-phosphooxy-L-lysine [erythro-5-phosphonatoooxy-L-lysinium(1−)]: CHEBI:57882; formula C6H14N2O6P, charge -1; SMILES [NH3+]C[C@@H](CC[C@H]([NH3+])C(=O)[O-])OP(=O)([O-])[O-]
- H2O [water]: CHEBI:15377; formula H2O, charge 0; SMILES O
Right side:
- (S)-2-amino-6-oxohexanoate [L-allysine zwitterion]: CHEBI:58321; formula C6H11NO3, charge 0; SMILES [NH3+][C@@H](CCCC=O)C(=O)[O-]
- NH4(+) [ammonium]: CHEBI:28938; formula H4N, charge 1; SMILES [NH4+]
- phosphate [hydrogenphosphate]: CHEBI:43474; formula HO4P, charge -2; SMILES O=P([O-])([O-])O
Reaction SMILES (left to right): [NH3+]C[C@@H](CC[C@H]([NH3+])C(=O)[O-])OP(=O)([O-])[O-].[H]O[H]>>[H]C(=O)CCC[C@H]([NH3+])C(=O)[O-].[H][N+]([H])([H])[H].O=P([O-])([O-])O
Status: approved, chemically balanced.

Enzymes curated in Swiss-Prot (2 proteins, 2 organisms):
- Homo sapiens (Human): PHYKPL (Q8IUZ5; experimental; PMID:22241472)
- Mus musculus (Mouse): Phykpl (Q8R1K4; by similarity)

Literature: PMID:4412716, PMID:22241472

Enzyme classification: EC 4.2.3.134, 5-phosphooxy-L-lysine phospho-lyase
Cross-references: Reactome R-HSA-5696408.5; KEGG R10270; MetaCyc RXN-13609
Rhea entry RHEA:34091.
